The major signal transduction pathway in the ER stress response
Endoplasmic Reticulum Stress-Related Inflammation and Cardiovascular Diseases. Tomomi Gotoh, et al. Int J Inflam. 2011;2011:259462. PMC3132612, F2

The major signal transduction pathway in the ER stress response. See the text for details.

Automatic matches of the figure's words to Homo sapiens gene names (unchecked): TRAF2, XBP1, ATF6, ATF4
